EC 2.3.1.111: mycocerosate synthase

Class: Transferases (EC 2.-.-.-) > Acyltransferases (EC 2.3.-.-) > Transferring groups other than amino-acyl groups (EC 2.3.1.-)
Reaction catalysed:
- a long-chain fatty acyl-[mycocerosate synthase] + 3 (R)-methylmalonyl-CoA + 6 NADPH + 9 H(+) = trimethylated-mycocerosoyl-[mycocerosate synthase] + 3 CO2 + 6 NADP(+) + 3 CoA + 3 H2O
- a long-chain fatty acyl-[mycocerosate synthase] + 4 (R)-methylmalonyl-CoA + 8 NADPH + 12 H(+) = tetramethylated-mycocerosoyl-[mycocerosate synthase] + 4 CO2 + 8 NADP(+) + 4 CoA + 4 H2O
Rhea reactions: a long-chain fatty acyl-[mycocerosate synthase] + 4 (R)-methylmalonyl-CoA + 8 NADPH + 12 H(+) = tetramethylated-mycocerosoyl-[mycocerosate synthase] + 4 CO2 + 8 NADP(+) + 4 CoA + 4 H2O (RHEA:10588); a long-chain fatty acyl-[mycocerosate synthase] + 3 (R)-methylmalonyl-CoA + 6 NADPH + 9 H(+) = trimethylated-mycocerosoyl-[mycocerosate synthase] + 3 CO2 + 6 NADP(+) + 3 CoA + 3 H2O (RHEA:50352)
Comments:
- The enzyme, characterized from mycobacteria, is loaded with a long-chain acyl moiety by EC 6.2.1.49 and elongates it by incorporation of three or four methylmalonyl (but not malonyl) residues, to form tri-or tetramethyl-branched fatty-acids, respectively, such as 2,4,6,8-tetramethyloctacosanoate (C32-mycocerosate).
- Since the enzyme lacks a thioesterase domain, the product remains bound and requires additional enzyme(s) for removal.
- Even though the enzyme can accept C6 to C20 substrates in vitro, it prefers to act on C14-C20 substrates in vivo.
Cofactors recorded on its proteins: pantetheine 4'-phosphate (1)

Swiss-Prot proteins (1 in 1 organisms):
- Mycobacterium bovis (strain ATCC BAA-935 / AF2122/97): mas (Q02251)
